Relations of Homo sapiens COQ5 in KEGG, through Pathway Commons
The pairs below are inferred automatically from reactions and complexes. Any citations are for those, not for the pair itself.

COQ5 catalyses a step that follows the step catalysed by GNMT; HNMT; INMT; KMT5B; METTL6; TPMT.
COQ5 catalyses a step that precedes the step catalysed by GNMT; HNMT; INMT; KMT5B; METTL6; TPMT.